MNXR186272: reaction in the MetaNetX namespace

Reaction: 2 an oxidized adrenodoxin (MNXM1195) + H2O (WATER) = corticosterone (MNXM730568) + O2 (MNXM735438) + 2 a reduced  adrenodoxin (MNXM804)
Not balanced or not checked.
Compounds:
- an oxidized adrenodoxin (MNXM1195; metacycM:Oxidized-adrenal-ferredoxins), Fe2S2*8, charge 2, SMILES [*][*][Fe+3]1([*][*])[S-2][Fe+3]([*][*])([*][*])[S-2]1
- H2O (WATER; mnx:WATER), H2O, charge 0, SMILES [H]O[H]
- corticosterone (MNXM730568; chebi:16827), C21H30O4, charge 0, SMILES C[C@]12C[C@H](O)[C@H]3[C@@H](CCC4=CC(=O)CC[C@@]43C)[C@@H]1CC[C@@H]2C(=O)CO
- O2 (MNXM735438; chebi:15379), O2, charge 0, SMILES O=O
- a reduced  adrenodoxin (MNXM804; metacycM:Reduced-adrenal-ferredoxins), Fe2S2*8, charge 1, SMILES [*][*][Fe+2]1([*][*])[S-2][Fe+3]([*][*])([*][*])[S-2]1

The same reaction in each source database:
- ModelSEED rxn45381: O2 + 2 H+ + Corticosterone + 2 Reduced-adrenal-ferredoxins = H2O + 2 Oxidized-adrenal-ferredoxins
